# oxoglutarate dehydrogenase (NADP+)
EC 1.2.1.52
Class: Oxidoreductases > Acting on the aldehyde or oxo group of donors > With NAD+ or NADP+ as acceptor
Systematic name: 2-oxoglutarate:NADP+ 2-oxidoreductase (CoA-succinylating)
Also called: oxoglutarate dehydrogenase (NADP+)

Reaction:
- 2-oxoglutarate + CoA + NADP+ = succinyl-CoA + CO2 + NADPH

Reactions in KEGG:
- 2-Oxoglutarate + CoA + NADP+ <=> Succinyl-CoA + CO2 + NADPH + H+ (R00265)

Substrates:
- 2-oxoglutarate; CoA; NADP+

Products:
- succinyl-CoA; CO2; NADPH

Comment:
- The Euglena enzyme can also use NAD+ as acceptor, but more slowly.

History:
- EC 1.2.1.52 created 1989

References:
- Inui H et al. Occurrence of oxygen-sensitive, NADP+-dependent pyruvate dehydrogenase in mitochondria of Euglena gracilis. J Biochem (Tokyo) 96:931-4 (1984) PMID:6438078
